Olfr9 (MGI:MGI:107600)
Organism: Mus musculus
Type: Gene Ontology causal activity model

Annotated activities:
- Or10p22 acts causally upstream of or within sensory perception of smell [sequence alignment: PMID 14611657]
- Or10p22 acts causally upstream of or within G protein-coupled receptor signaling pathway [sequence alignment: PMID 14611657]
- Or10p22 has olfactory receptor activity [sequence alignment: PMID 14611657]
Other statements:
- Or10p22 (located in membrane) [sequence alignment: PMID 14611657]